Caption: Schematic diagrams of the canonical matrix (left) and striosomal (right) direct and indirect pathways of the basal ganglia. In both diagrams, the striatal matrix compartment is shown in blue, and the striatal striosome compartment is indicated in pink. The arrows follow the same color scheme, as do the colors of their output targets. On the left, the canonical direct‐D1 pathway is shown to include the classic circuit from striatal D1‐expressing spiny projection neurons (dSPNs) of the matrix to the internal globus pallidus (GPi) (and substantia nigra pars reticulata [SNpr]) with continuation to thalamocortical and brainstem output targets. The canonical indirect‐D2 pathway includes iSPNs of the matrix and their projections to the external pallidum (GPe), GPe to subthalamic nucleus, and subthalamic nucleus to GPi (and SNpr) and the GPi to thalamocortical and brainstem targets. Also shown are subthalamic‐GPe loops. Note that the canonical D2 pathway largely avoids the pink part of the GPe, called the central zone in mice. We await identification of this zone in primates. The right‐hand diagram illustrates elements of the newly delineated striosomal direct‐D1 (S‐D1) and indirect‐D2 (S‐D2) pathways delineated in mouse experiments24; as yet incompletely verified links are indicated by pale arrows. The pink central zone within the GPe is the target of the S‐D2 circuit. Note that the S‐D1 and S‐D2 pathways mimic the canonical direct and indirect pathways but largely originate in the striosome, not in the matrix, compartment of the striatum, and target the substantia nigra pars compacta (SNpc) within which lie the dopamine‐containing neurons of the SN. Note that the cortical inputs to parts of the striosomal system, schematically shown by the reddish arrow, target striosomes; this is true for some limbic‐related cortical regions (eg, the pregenual anterior cingulate cortex and the caudal orbitofrontal cortex). By contrast, cortical inputs to the canonical pathways (schematically shown with blue arrows) largely include sensorimotor and association areas, and target zones within the matrix. Many other circuits are omitted for clarity (eg, prominent thalamic projections)
Paper: Surprises From the Basal Ganglia: Stop and Go Have New Meaning. Ann M. Graybiel, et al. Mov Disord. 2025 Aug 14;40(10). PMC12553987, F1
Pathway figure: Schematic diagrams of the canonical matrix (left) and striosomal (right) direct and indirect pathways of the basal ganglia
